A KEGG ortholog group

## Functional classification
* KEGG Orthology (KO) > Brite Hierarchies > Protein families: genetic information processing > Membrane trafficking
* Membrane trafficking > Protein recycling > Rab GTPases and associated proteins > Rab4 associated proteins

This ortholog is TBC1 domain family member 16.
KEGG ortholog K24797
Symbol: TBC1D16

## Genes in model organisms
* Homo sapiens (human): TBC1D16
* Mus musculus (house mouse): Tbc1d16
* Drosophila melanogaster (fruit fly): TBC1D16
* Caenorhabditis elegans (nematode): tbc-16
* Rattus norvegicus (rat): Tbc1d16
* Danio rerio (zebrafish): tbc1d16

## Cross-references
* GO: 0005096 0017137

## References
* Ishibashi K et al. Identification and characterization of a novel Tre-2/Bub2/Cdc16 (TBC) protein that possesses Rab3A-GAP activity. Genes Cells 14:41-52 (2009) PMID:19077034
